Pathway: protein lipoylation via endogenous pathway
Organism: Chlamydia trachomatis serovar L2 (strain ATCC VR-902B / DSM 19102 / 434/Bu)

Class: Protein modification

Sub-pathway: protein N(6)-(lipoyl)lysine from octanoyl-[acyl-carrier-protein]
Step 2 of 2: Lipoyl synthase, gene lipA (CTL0821), UniProt B0B8D2, EC 2.8.1.8
  [[Fe-S] cluster scaffold protein carrying a second [4Fe-4S](2+) cluster] + N(6)-octanoyl-L-lysyl-[protein] + 2 oxidized [2Fe-2S]-[ferredoxin] + 2 S-adenosyl-L-methionine + 4 H(+) = [[Fe-S] cluster scaffold protein] + N(6)-[(R)-dihydrolipoyl]-L-lysyl-[protein] + 4 Fe(3+) + 2 hydrogen sulfide + 2 5'-deoxyadenosine + 2 L-methionine + 2 reduced [2Fe-2S]-[ferredoxin] [RHEA:16585]
  Cofactors: [4Fe-4S] cluster
  Location: Cytoplasm
  Evidence for the pathway: by sequence model
